Organism: Homo sapiens
Source: DEPOD

Protein substrates and sites (1):
- BCKDHA (branched chain keto acid dehydrogenase E1 subunit alpha): Ser-337 RIGHHsTSDDS (in vitro and in vivo); PMID 19411760

Phosphatase: PPM1K (protein phosphatase, Mg2+/Mn2+ dependent 1K)
